Caffeine degradation, caffeine => xanthine
KEGG module M00915
Class: Pathway modules > Xenobiotics biodegradation > Aromatics degradation

## Reaction steps
(1) Caffeine => 1,7-Dimethylxanthine. Caffeine + NADH + H+ + Oxygen <=> 1,7-Dimethylxanthine + NAD+ + Formaldehyde + H2O (R07954, EC 1.14.13.179); catalysed by methylxanthine N3-demethylase (ndmB, K21723). Alternatively: Caffeine + NADPH + Oxygen + H+ <=> 1,7-Dimethylxanthine + NADP+ + Formaldehyde + H2O (R07939, EC 1.14.13.179, 1.14.14.1); catalysed by methylxanthine N3-demethylase (ndmB, K21723).
(2) 1,7-Dimethylxanthine => 7-Methylxanthine. 1,7-Dimethylxanthine + NADH + H+ + Oxygen <=> 7-Methylxanthine + NAD+ + Formaldehyde + H2O (R07957, EC 1.14.13.178); catalysed by methylxanthine N1-demethylase (ndmA, K21722). Alternatively: 1,7-Dimethylxanthine + NADPH + H+ + Oxygen <=> 7-Methylxanthine + NADP+ + Formaldehyde + H2O (R07958, EC 1.14.13.178); catalysed by methylxanthine N1-demethylase (ndmA, K21722).
(3) From the substrate of step 1: Caffeine => Theobromine. Caffeine + NADH + H+ + Oxygen <=> Theobromine + NAD+ + Formaldehyde + H2O (R07955, EC 1.14.13.178); catalysed by methylxanthine N1-demethylase (ndmA, K21722). Alternatively: Caffeine + NADPH + H+ + Oxygen <=> Theobromine + NADP+ + Formaldehyde + H2O (R07956, EC 1.14.13.178); catalysed by methylxanthine N1-demethylase (ndmA, K21722).
(4) Theobromine => 7-Methylxanthine. Theobromine + NADH + H+ + Oxygen <=> 7-Methylxanthine + NAD+ + Formaldehyde + H2O (R07961, EC 1.14.13.179); catalysed by methylxanthine N3-demethylase (ndmB, K21723). Alternatively: Theobromine + NADPH + H+ + Oxygen <=> 7-Methylxanthine + NADP+ + Formaldehyde + H2O (R07962, EC 1.14.13.179); catalysed by methylxanthine N3-demethylase (ndmB, K21723).
(5) 7-Methylxanthine => Xanthine. 7-Methylxanthine + NADH + H+ + Oxygen <=> Xanthine + NAD+ + Formaldehyde + H2O (R07965, EC 1.14.13.128); catalysed by 7-methylxanthine demethylase (ndmC, K21724). Alternatively: 7-Methylxanthine + NADPH + H+ + Oxygen <=> Xanthine + NADP+ + Formaldehyde + H2O (R07966, EC 1.14.13.128); catalysed by 7-methylxanthine demethylase (ndmC, K21724).

## Required orthologs, block by block
(1) methylxanthine N1-demethylase (ndmA, K21722)
(2) methylxanthine N3-demethylase (ndmB, K21723)
(3) 7-methylxanthine demethylase (ndmC, K21724)

## Logical definition
K21722 K21723 K21724

## Pathways
  Caffeine metabolism (map00232)
  Metabolic pathways (map01100)
  Microbial metabolism in diverse environments (map01120)

## References
  Summers RM et al. Novel, highly specific N-demethylases enable bacteria to live on caffeine and related purine alkaloids. J Bacteriol 194:2041-9 (2012) doi:10.1128/JB.06637-11
  Yu CL et al. Two distinct pathways for metabolism of theophylline and caffeine are coexpressed in Pseudomonas putida CBB5. J Bacteriol 191:4624-32 (2009) doi:10.1128/JB.00409-09
